General transcription factor IIF subunit 2 (gene GTF2F2, UniProt P13984, HMDBP11969, locus 13q14); also called ATP-dependent helicase GTF2F2, General transcription factor IIF 30 kDa subunit, Transcription initiation factor IIF subunit beta, Transcription initiation factor RAP30, TFIIF-beta

Organism: Homo sapiens
Specific function: TFIIF is a general transcription initiation factor that binds to RNA polymerase II and helps to recruit it to the initiation complex in collaboration with TFIIB. It promotes transcription elongation. This subunit shows ATP-dependent DNA-helicase activity.
Domains: TFIIF_beta (PF02270)

Pathways:
Basal transcription factors (map03022)

Associated metabolites:
Adenosine triphosphate; Water; ADP; Phosphate

Gene Ontology:
Biological process: positive regulation of transcription from RNA polymerase II promoter; positive regulation of viral transcription; transcription initiation from RNA polymerase II promoter; transcription elongation from RNA polymerase II promoter; mRNA splicing, via spliceosome; 7-methylguanosine mRNA capping; viral reproduction
Cellular component: transcription factor TFIIF complex; microtubule cytoskeleton; nucleoplasm
Molecular function: ATP-dependent helicase activity; ATP binding; DNA binding